tetrabromobisphenol A
Ursus maritimus, Comparative Toxicogenomics Database, MeSH C020806

Tetrabromobisphenol A results in increased activity of protein:
- NR1I2 (PMID 25680588)
- PPARG (PMID 27602593)
